Pathway figure: A schematic model depicting important aspects of our current understanding with respect to the crosstalk between the PDGF, VEGF and TGF pathway in the developing lung
Paper: The BPD trio? Interaction of dysregulated PDGF, VEGF, and TGF signaling in neonatal chronic lung disease. Prajakta Oak, et al. Mol Cell Pediatr. 2017 Dec;4:11. PMC5676585, F1
Candidate Homo sapiens genes, from OCR of the figure and alias matching: IK, DYRK3, TGFB1, TGFB2, TGFB3, PDGFRA, KDR, VEGFA

Caption: A schematic model depicting important aspects of our current understanding with respect to the crosstalk between the PDGF, VEGF and TGF pathway in the developing lung. Chapter I (The role of PDGF signalling in (patho)- physiologic lung development) emphasizes the importance of PDGF-Rα expressing myofibroblasts (MFBs) in alveolarization that is hindered by mechanical ventilation and stretch causing abrogation in the receptor leading to reduced migration and disrupted elastin deposition. As a consequence of its reduced downstream signaling, a reduction in VEGF-A is observed accelerating endothelial cell (EC) apoptosis. This is the link to chapter II (Disturbed vascular growth factor signalling in the injured neonatal lung) of the review showing interaction of PDGF to disrupted VEGF, a pro-survival growth factor for ECs. Chapter III (TGF-β signalling enhancing pulmonary injury in neonates) of the review focuses on the aspect of upregulated TGF-β in injured lung that can be attributed to increased influx of monocytes and macrophages. The increased TGF-β expression and signaling interferes with PDGF-Rα and VEGF-A signaling hence affecting survival and function of MFBs and ECs.
